Candidate Homo sapiens genes, from OCR of the figure and alias matching: G6PD, PFKFB3, F2, PHGDH, PSAT1, PSPH, AIP, GLS

Caption: Cellular metabolism begins with the entry of glucose and subsequent metabolism in glycolysis (10-step series of reactions in the cytoplasm). Glycolysis yields two pyruvate molecules; this gets converted to lactate by the enzyme LDH or is shuttled into mitochondria for the tricarboxylic acid cycle (TCA). The TCA cycle yields 3 NADH molecules and 1 FADH2 molecule which serve as electron donors for the electron transport chain and production of ATP. Other major metabolic pathways employed by fibroblasts include the pentose phosphate pathway and de novo serine/glycine metabolism. These pathways rely on metabolic intermediates from glycolysis. Additionally, activated lung utilize glutaminolysis for promoting pro-fibrotic activities. Glutaminolysis refers to the process by which glutamine is converted to alpha-ketoglutarate. Abbreviations: GLUT1, Glucose transporter-1; HK, Hexokinase; G6PD- glucose-6-phosphate dehydrogenase; 6GPD, 6-phosphogluconate dehydrogenase; NADPH- nicotinamide adenine dinucleotide phosphate; PFKFB3, 6-phosphofructo-2-kinase/fructose-2,6-biphosphatase 3; PFK, phosphofructokinase-1; PHGDH, phosphoglycerate dehydrogenase; PSAT1, phosphoserine aminotransferase; PSPH, phosphoserine phosphatase; SHMT, serine hydroxymethyltransferase 2; LDH, lactate dehydrogenase; GLS, glutaminase; NADH, nicotinamide adenine dinucleotide; FADH2, flavin adenine dinucleotide; ETC, electron transport chain; ATP, adenosine triphosphate.
Paper: METABOLIC REPROGRAMMING AS A DRIVER OF FIBROBLAST ACTIVATION IN PULMONARY FIBROSIS. Rachel Para, et al. Am J Med Sci. ;357(5):394-398. PMC6478549, F1
Pathway figure: An overview of major metabolic pathways in resting and activated fibroblasts
